# HexR regulon

Organism: Burkholderia sp. 383
Source: RegPrecise 3
Regulator type: Transcription factor
Regulation mode: repressor (activator)
Size: 6 genes in 3 operons
Method: comparative genomics reconstruction; positions are relative to the first gene's start codon

Regulated operons:
Operon hexR
  Sites: TAGTAGAAAAACTACAT at -200 (score 5.5); TTGTAGATTTTCTACAA at -68 (score 6)
  hexR (Bcep18194_A3745): Central carbohydrate metabolism transcription regulator HexR, RpiR family
Operon zwf-pgl-glk
  Site: TTGTAGTTAAACTACAA at -84 (score 5.7)
  zwf (Bcep18194_A4070): Glucose-6-phosphate 1-dehydrogenase (EC 1.1.1.49)
  pgl (Bcep18194_A4069): 6-phosphogluconolactonase (EC 3.1.1.31), eukaryotic type
  glk (Bcep18194_A4068): Glucokinase (EC 2.7.1.2) / HTH-type transcriptional regulator HexR
Operon edd-eda
  Sites: TTGTAGAAAATCTACAA at -231 (score 6); ATGTAGTTTTTCTACTA at -99 (score 5.5)
  edd (Bcep18194_A3746): Phosphogluconate dehydratase (EC 4.2.1.12)
  eda (Bcep18194_A3747): 2-dehydro-3-deoxyphosphogluconate aldolase (EC 4.1.2.14)

Biological process: Central carbohydrate metabolism
Effector: 2-keto-3-deoxy-6-phosphogluconate
Regulator family: RpiR
Regulator locus tag: Bcep18194_A3745
Regulog: HexR - Burkholderia
